RNF6 protein (gene RNF6, UniProt A5D7H4, BMDBP02419)

Organism: Bos taurus
Type: enzyme
General function: Involved in DNA binding

Associated metabolites
Zinc